Atxn1 (MGI:MGI:104783)
Organism: Mus musculus
Type: Gene Ontology causal activity model

Annotated activities:
- Atxn1 has POZ domain binding; input Abtb3 [PMID 37261953]
- Atxn1 has RNA binding [PMID 15615787]
- Atxn1 has chromatin binding; input Etv5 [PMID 20628574]
- Atxn1 has chromatin binding; input Ccnd1 [PMID 20628574]
- Atxn1 acts causally upstream of or within excitatory postsynaptic potential (occurs in hippocampus CA1; occurs in CNS neuron (sensu Vertebrata)) [PMID 9651231]
- Atxn1 acts causally upstream of or within negative regulation of transcription by RNA polymerase II (occurs in lung) [PMID 22014525]
- Atxn1 acts causally upstream of or within positive regulation of glial cell proliferation [PMID 20531390]
- Atxn1 acts causally upstream of or within positive regulation of transcription by RNA polymerase II [PMID 18216249]
- Atxn1 acts causally upstream of or within negative regulation of insulin-like growth factor receptor signaling pathway [PMID 18216249]
- Atxn1 acts causally upstream of or within lung alveolus development [PMID 22014525]
- Atxn1 acts causally upstream of or within visual learning [PMID 20628574]
- Atxn1 acts causally upstream of or within negative regulation of phosphorylation [PMID 18216249]
- Atxn1 acts causally upstream of or within adult locomotory behavior [PMID 9651231]
- Atxn1 has protein binding; input Cic [PMID 18337722]
- Atxn1 has protein binding; input Rbm17 [PMID 18337722]
Other statements:
- Atxn1 (located in nuclear inclusion body) [PMID 15615787]
- Atxn1 (located in nuclear matrix) [GO_REF:0000008]
- Atxn1 (located in nucleus) [GO_REF:0000008]
- Atxn1 (part of protein-containing complex) [PMID 18337722]